plxnb1a (ZFIN:ZDB-GENE-050302-63)
GO-CAM causal activity model. Organism: Danio rerio.

Annotated activities:
- plxnb1a acts causally upstream of or within axon extension [mutant phenotype: PMID 19059233]